SER transport in Acinetobacter baumannii ATCC 19606 = CIP 70.34 = JCM 6841
Subsystem of Curated model of A. baumannii ATCC 19606 (BioModels MODEL2406250008), a genome-scale metabolic model of Acinetobacter baumannii ATCC 19606 = CIP 70.34 = JCM 6841. It holds 1 reaction and 2 genes.

reaction | equation | compartment | EC | gene rule | PMID
R854: L-Serine ABC transporter | External L-Serine [extracellular] + ATP [cytoplasm] -> L-Serine [cytoplasm] + ADP [cytoplasm] + Orthophosphate [cytoplasm] | several | - | PROKKA_03277 and PROKKA_03274 | -